MNXR115116: cyclomaltodextrin glucanotransferase

Reaction: cyclodextrin = a (1->4)-alpha-D-glucan
Not balanced or not checked.
Compounds:
- cyclodextrin (MNXM48103; chebi:23456)
- a (1->4)-alpha-D-glucan (MNXM733514; metacycM:1-4-alpha-D-Glucan), C24H40O21*2, charge 0, SMILES [*]O[C@H]1O[C@H](CO)[C@@H](O[C@H]2O[C@H](CO)[C@@H](O[C@H]3O[C@H](CO)[C@@H](O[C@H]4O[C@H](CO)[C@@H](O[*])[C@H](O)[C@H]4O)[C@H](O)[C@H]3O)[C@H](O)[C@H]2O)[C@H](O)[C@H]1O
EC numbers: 2.4.1.19 (cyclomaltodextrin glucanotransferase)

The same reaction in each source database:
- MetaCyc 2.4.1.19-RXN: a (1->4)-alpha-D-glucan => a cyclodextrin
